Organism: Bacteroides ovatus ATCC 8483
Source: RegPrecise 3
Regulator type: Transcription factor
Size: 4 genes in 2 operons
Method: comparative genomics reconstruction; positions are relative to the first gene's start codon

Regulated operons:
- hyaS. Site: TGTACTATTTT-(10)-TGTACATTCCT at -100 (score 8.6). Genes: hyaS (BACOVA_01997): Arylsulfatase C (EC 3.1.6.1).
- susC_Hya-1-susD_Hya-1-hyaG. Site: TGTATGATTTT-(10)-TGAATAATTCT at -139 (score 8.6). Genes: susC_Hya-1 (BACOVA_01998): TonB-dependent outer membrane transporter of hyaluronan oligomers; susD_Hya-1 (BACOVA_01999): Outer membrane polysaccharide binding protein for hyaluronan oligomers; hyaG (BACOVA_02000): Endoglucanase (EC 3.2.1.4).

Regulon: HTCS_Hya regulon
Biological process: Hyaluronan utilization; Chondroitin sulphate utilization
Effector: Hyaluronan; Chondroitin sulphate
Regulator family: [Other]
Regulator locus tag: BACOVA_01996
Regulog: HTCS_Hya - Bacteroidaceae
